Bordbar2011_TissueSpecific-Myocyte_MetablicNetwork (BioModels MODEL1111070002): Purine Nucleotide Cycle
Organism: Homo sapiens
3 reactions and 11 genes.

1. Adenosine monophosphate deaminase (AMPDA), EC 3.5.4.17, 3.5.4.6
   AMP + H+ + H2O → IMP + Ammonium  (cytoplasm)
   Genes: NM_001025389.1 or NM_000036.1 or NM_000480.2 or NM_001025390.1 or NM_203404.1 or NM_139156.2 or NM_004037.6

2. adenylosuccinate synthetase (ADSS), EC 6.3.4.4
   L-Aspartate + GTP + IMP → N6-(1,2-Dicarboxyethyl)-AMP + GDP + 2 H+ + Phosphate  (cytoplasm)
   Genes: NM_152328.3 or NM_199165.1 or NM_001126.2

3. adenylsuccinate lyase (ADSL1r), EC 4.3.2.2
   N6-(1,2-Dicarboxyethyl)-AMP ⇌ AMP + Fumarate  (cytoplasm)
   Genes: NM_000026.1